Candidate Homo sapiens genes, from OCR of the figure and alias matching: SEMA6A, KRT10, IRF6, IL1B, RXRA, RXRB, RXRG, NR1H4

Caption: Overlapping canonical pathways map representing shared biology among the identified 17-gene set. The network of overlapping canonical pathways shows each pathway as a single “node” colored proportionally to the Fisher’s exact test p value, where darker shading means greater significance. A line connects any two pathways that share at least one gene in common.
Paper: Genetic Underpinnings of Musculoskeletal Pain During Treatment With Aromatase Inhibitors for Breast Cancer: A Biological Pathway Analysis. Yehui Zhu, et al. Biol Res Nurs. 2020 Apr;22(2):263-276. PMC7273800, F2
Pathway figure: Overlapping canonical pathways map representing shared biology among the identified 17-gene set
